Th2 cell
Atlas of Inflammation Resolution. Organism: Homo sapiens.

Steps:
1. GATA3 [nucleus] => GATA3 [th2cell] (catalysed by STAT6 [th2cell]; inhibited by TBX21 [secreted]; PMID 19151747, 26267154, 21632975)
2. IL13 [nucleus] => IL13 [th2cell] (catalysed by STAT5A [th2cell], GATA3 [th2cell]; PMID 20103781)
3. IL4 [nucleus] => IL4 [th2cell] (catalysed by STAT5A [th2cell], GATA3 [th2cell], CMIP [th2cell]; PMID 20103781)
4. IL5 [nucleus] => IL5 [th2cell] (catalysed by GATA3 [th2cell]; PMID 20103781)
5. CMIP [nucleus] => CMIP [th2cell] (catalysed by GATA3 [th2cell]; inhibited by RUNX3 [secreted]; PMID 20103781, 20399120)
6. GATA3 [th2cell] inhibits th1 response [th1cell] (PMID 9846495)
7. IL13 [th2cell] => IL13 [secreted] (transport; PMID 20103781)
8. IL13 [secreted] activates Type II IL-4R [cell] (PMID 26187331)
9. IL4 [th2cell] => IL4 [secreted] (transport; PMID 20103781)
10. IL4 [th2cell] inhibits th1 response [th1cell] (PMID 23991011)
11. IL4 [secreted] activates th2 response (PMID 26583093)
12. IL4 [secreted] activates Type II IL-4R [cell] (PMID 26187331)
13. IL2 [th1cell] => IL2 [secreted] (transport; PMID 20103781, 32226303)
14. IL12A [th1cell] activates TBX21 [th1cell] (PMID 16220539)
15. IL12A [th1cell] activates RUNX3 [th1cell] (PMID 19450151)
16. TBX21 [th1cell] => TBX21 [secreted] (transport; PMID 20103781)
17. RUNX3 [th1cell] => RUNX3 [secreted] (transport; PMID 20103781, 22685315)
18. IL4R [nucleus] => IL4R [th2cell] (catalysed by STAT6 [th2cell]; PMID 20103781)
19. IL2RG [nucleus] => IL2RG [th2cell] (catalysed by STAT6 [th2cell]; PMID 20103781)
20. IL4 [dc/nkt/macrophage/cd4+tcell] => IL4 [secreted] (transport; PMID 26583093, 18053164)
21. IL12B [th1cell] activates RUNX3 [th1cell] (PMID 19450151)
22. IL12B [th1cell] activates TBX21 [th1cell] (PMID 16220539)
23. IL4:IL13:Type II IL-4R [cell] activates STAT6 [cell] (PMID 26187331)
24. STAT6 [cell] activates cell proliferation [cell] (PMID 26187331)
25. STAT6 [cell] activates inflammatory mediators [cell] (PMID 26187331)
26. STAT6 [cell] activates metastasis [cell] (PMID 26187331)
27. STAT6 [cell] activates ALOX15 [cell] (PMID 31333453)
28. IL4:Type I IL-4R [cytosol] activates IL4:Type I IL-4R [th2cell] (PMID 23087426)
29. IL4:Type I IL-4R [th2cell] activates receptor signaling pathway via jak-stat [th2cell] (PMID 23087426)
30. IL2:IL2 receptor [cytosol] activates IL2:IL2RA:IL2RB:IL2RG [th2cell] (PMID 23080204)
31. IL2:IL2RA:IL2RB:IL2RG [th2cell] activates receptor signaling pathway via jak-stat [th2cell] (PMID 23080204)
32. IL13:IL13RA2 [cytosol] activates IL13:IL13RA2 [bcell] (PMID 7903680)
33. IL13:IL13RA2 [bcell] activates b cell response [bcell] (PMID 7903680)

Genes: IL4, IL2, GATA3, TBX21, IL12A, RUNX3, IL13, STAT6, IL5, STAT5A, IL2RG, CMIP, IL12B, IL13RA1, ALOX15

Outcomes and processes: receptor signaling pathway via jak-stat, th2 response, cell proliferation, inflammatory mediators, metastasis, b cell response, th1 response